A compound

Properties:
Formula: C9H19N
Exact mass: 141.1518
Mol weight: 141.25

Classification:
Phytochemical compounds > Alkaloids > Alkaloids derived by amination reactions > Acetate derived alkaloids
Natural toxins > Phytotoxins > Alkaloids > Piperidine alkaloids

Name of this compound: Methylconiine
KEGG compound C10159
Also called: (+)-N-Methylconiine

Cross-references:
CAS: 35305-13-6
PubChem: 12345
ChEBI: 32
KNApSAcK: C00002055
J-GLOBAL: J2.771.709H
